# glycine/sarcosine/dimethylglycine N-methyltransferase
EC 2.1.1.162
Class: Transferases > Transferring one-carbon groups > Methyltransferases
Systematic name: S-adenosyl-L-methionine:glycine(or sarcosine or N,N-dimethylglycine) N-methyltransferase [sarcosine(or N,N-dimethylglycine or betaine)-forming]
Also called: GSDMT; glycine sarcosine dimethylglycine N-methyltransferase

Reaction:
  3 S-adenosyl-L-methionine + glycine = 3 S-adenosyl-L-homocysteine + betaine (overall reaction)
  (1a) S-adenosyl-L-methionine + glycine = S-adenosyl-L-homocysteine + sarcosine
  (1b) S-adenosyl-L-methionine + sarcosine = S-adenosyl-L-homocysteine + N,N-dimethylglycine
  (1c) S-adenosyl-L-methionine + N,N-dimethylglycine = S-adenosyl-L-homocysteine + betaine

Reactions in KEGG:
  S-Adenosyl-L-methionine + Glycine <=> S-Adenosyl-L-homocysteine + Sarcosine (R00367)
  S-Adenosyl-L-methionine + Sarcosine <=> S-Adenosyl-L-homocysteine + N,N-Dimethylglycine (R07243)
  S-Adenosyl-L-methionine + N,N-Dimethylglycine <=> S-Adenosyl-L-homocysteine + Betaine (R07244)
  3 S-Adenosyl-L-methionine + Glycine <=> 3 S-Adenosyl-L-homocysteine + Betaine (R10062)

Substrates:
  S-adenosyl-L-methionine; glycine; sarcosine; N,N-dimethylglycine

Products:
  S-adenosyl-L-homocysteine; betaine; sarcosine; N,N-dimethylglycine

Comment:
  Unlike EC 2.1.1.156 (glycine/sarcosine N-methyltransferase), EC 2.1.1.157 (sarcosine/dimethylglycine N-methyltransferase) and EC 2.1.1.161 (dimethylglycine N-methyltransferase), this enzyme, from the halophilic methanoarchaeon Methanohalophilus portucalensis, can methylate glycine and all of its intermediates to form the compatible solute betaine [1].

History:
  EC 2.1.1.162 created 2007

References:
  Lai MC et al. Effects of substrate and potassium on the betaine-synthesizing enzyme glycine sarcosine dimethylglycine N-methyltransferase from a halophilic methanoarchaeon Methanohalophilus portucalensis. Res Microbiol 157:948-55 (2006) PMID:17098399
